Transcription factor: SKIL (SKI like proto-oncogene)
Species: Homo sapiens
Database: CollecTRI
Content: signed transcription factor to target gene interactions collected from curated and text-mined resources

Repressed targets (8):
- SMAD7 (SMAD family member 7): DoRothEA-A, ExTRI, HTRI, TRRUST; PMID 16442497, 23154975
- MYC (MYC proto-oncogene, bHLH transcription factor): ExTRI, NTNU curated; PMID 15930298
- SERPINE1 (serpin family E member 1): ExTRI, NTNU curated; PMID 16966324
- FSHB (follicle stimulating hormone subunit beta): ExTRI, NTNU curated; PMID 21659477
- MYOG (myogenin): GOA; PMID 16966324
- CDKN1A (cyclin dependent kinase inhibitor 1A): ExTRI, NTNU curated; PMID 16966324
- SKIL (SKI like proto-oncogene): NTNU curated; PMID 22674574
- ADAM12 (ADAM metallopeptidase domain 12): TRRUST; PMID 20457602

Targets with no sign in the literature, counted as activated by default (13):
- AFP (alpha fetoprotein): ExTRI; PMID 15657445
- CAV1 (caveolin 1): ExTRI; PMID 19966340
- DACH1 (dachshund family transcription factor 1): ExTRI; PMID 19351840
- DCN (decorin): ExTRI; PMID 16006653
- ESR1 (estrogen receptor 1): ExTRI; PMID 22227247
- GADD45G (growth arrest and DNA damage inducible gamma): ExTRI; PMID 16006653
- HGF (hepatocyte growth factor): ExTRI; PMID 17625116
- HSPA8 (heat shock protein family A (Hsp70) member 8): ExTRI; PMID 9222589
- IGFBP7 (insulin like growth factor binding protein 7): ExTRI; PMID 9824161
- IL4 (interleukin 4): ExTRI; PMID 12861029
- MAP3K14 (mitogen-activated protein kinase kinase kinase 14): ExTRI; PMID 16006653
- TH (tyrosine hydroxylase): ExTRI; PMID 10849669
- TP53 (tumor protein p53): ExTRI; PMID 22805162
